MNXR181055: alcohol dehydrogenase [NAD(P)+]

Reaction: NADH (MNXM10) + 2-phenylacetaldehyde (MNXM473) = 2-ethylhexan-1-ol (MNXM4288) + NAD(+) (MNXM8)
Not balanced or not checked.
EC numbers: 1.1.1.71 (alcohol dehydrogenase [NAD(P)(+)])

The same reaction in each source database:
- ModelSEED rxn35718 (alcohol dehydrogenase [NAD(P)+]; ALCOHOL-DEHYDROGENASE-NADP+-RXN.c.metaexp.2-ETHYLHEXAN-1-OL_NAD_NADH_PHENYLACETALDEHYDE; alcohol dehydrogenase [NAD(P)]; alcohol:NAD(P)+ oxidoreductase; aldehyde reductase (NADPH/NADH); retinal reductase): NAD + 2-Ethyl-1-hexanol = NADH + 9 H+ + alpha-Tolualdehyde
